Packaging Of Telomere Ends
Signed pathway graph from Reactome. Organism: Homo sapiens.

Extended And Processed Telomere End and Associated DNA Binding and Packaging Protein Complex is a complex of Nucleosome, Shelterin Complex, POT1, Extended And Processed Telomere End

Genes (1): POT1